MNXR121593: UDP-2-acetamido-4-amino-2,4,6-trideoxy-alpha-D-galactose--2-oxoglutarate ligase

Reaction: UDP-2-acetamido-4-amino-2,4,6-trideoxy-alpha-D-galactose (MNXM1100749) + 2-oxoglutarate (MNXM1368744) + ATP (MNXM3) = UDP-yelosamine (MNXM1100934) + H(+) (MNXM1) + ADP (MNXM40333) + phosphate (MNXM9)
Mass and charge balanced.
EC numbers: 6.3.2.65 (UDP-2-acetamido-4-amino-2,4,6-trideoxy-alpha-D-galactose--2-oxoglutarate ligase); 6.3.2.M1

The same reaction in each source database:
- MetaCyc RXN-18318: ATP + UDP-2-acetamido-4-amino-2,4,6-trideoxy-alpha-D-galactose + 2-oxoglutarate => UDP-yelosamine + ADP + phosphate + H+
- Rhea 82311: UDP-2-acetamido-4-amino-2,4,6-trideoxy-alpha-D-galactose + 2-oxoglutarate + ATP = UDP-yelosamine + ADP + phosphate + H(+)
- ModelSEED rxn46109: ATP + 2-Oxoglutarate + UDP-2-acetamido-4-amino-2,4,6-trideoxy-alpha-D-galactose = ADP + Phosphate + H+ + UDP-D-FucNAc-4N-(2)-oxoglutarate
